Curated chemical-gene interactions, Comparative Toxicogenomics Database
Organism: Homo sapiens

The compound results in decreased phosphorylation of protein:
- AKT1 (PMID 14755253)

Effects on cell and tissue processes:
- the compound results in increased apoptotic DNA fragmentation, in Lung, Cell Line, Tumor (PMID 14755253)
- AKT1 mutant form inhibits the reaction [the compound results in increased apoptotic process], in Breast, Cell Line, Tumor (PMID 14755253)
- Cisplatin promotes the reaction [the compound results in increased apoptotic process], in Ovary, Cell Line, Tumor (PMID 14755253)
- the compound affects the reaction [FN1 protein inhibits the reaction [Etoposide results in increased apoptotic process]], in Lung, Cell Line, Tumor (PMID 14755253)
- the compound inhibits the reaction [FN1 protein inhibits the reaction [Paclitaxel results in increased apoptotic process]], in Breast, Cell Line, Tumor (PMID 14755253)
- the compound promotes the reaction [Cisplatin results in increased apoptotic process], in Ovary, Cell Line, Tumor (PMID 14755253)
- the compound results in increased apoptotic process, in Ovary, Cell Line, Tumor (PMID 14755253)
- the compound results in increased apoptotic process, in Lung, Cell Line, Tumor (PMID 14755253)
- the compound results in increased apoptotic process, in Breast, Cell Line, Tumor (PMID 14755253)
- [the compound results in increased apoptotic process] which results in decreased activity of AKT1 protein, in Lung, Cell Line, Tumor (PMID 14755253)
- [the compound results in increased apoptotic process] which results in decreased phosphorylation of AKT1 protein, in Ovary, Cell Line, Tumor (PMID 14755253)

Compound: inositol-1,3,4,5,6-pentakisphosphate (MeSH C451920)
